Pathway: ubiquinone biosynthesis
Organism: Leptothrix cholodnii (strain ATCC 51168 / LMG 8142 / SP-6) (Leptothrix discophora (strain SP-6))

Class: Cofactor biosynthesis

Member: Ubiquinone biosynthesis O-methyltransferase, gene ubiG (Lcho_0957), UniProt B1Y2L3, EC 2.1.1.222, 2.1.1.64
  a 3-demethylubiquinol + S-adenosyl-L-methionine = a ubiquinol + S-adenosyl-L-homocysteine + H(+) [RHEA:44380]
  a 3-(all-trans-polyprenyl)benzene-1,2-diol + S-adenosyl-L-methionine = a 2-methoxy-6-(all-trans-polyprenyl)phenol + S-adenosyl-L-homocysteine + H(+) [RHEA:31411]
  Function: O-methyltransferase that catalyzes the 2 O-methylation steps in the ubiquinone biosynthetic pathway.
  Evidence for the pathway: by sequence model
Regulator: Probable protein kinase UbiB, gene ubiB (Lcho_4010), UniProt B1XWR5, EC 2.7.-.-
  Location: Cell inner membrane; Single-pass membrane protein
  Function: Is probably a protein kinase regulator of UbiI activity which is involved in aerobic coenzyme Q (ubiquinone) biosynthesis.
